Mechanotransduction and pathways regulating cytoskeleton during metastasis
Mechanical tumor microenvironment and transduction: cytoskeleton mediates cancer cell invasion and metastasis. Xingchen Li, et al. Int J Biol Sci. 2020;16(12):2014-2028. PMC7294938, F3

Mechanotransduction and pathways regulating cytoskeleton during metastasis. This illustration summarizes some of the mechanisms by which a stiff ECM or extracellular signaling alters cell fate through mechanotransducers. A stiffened matrix prompts cell tension and generates mechanical force, activating different mechanosensors. RhoA/ROCK is located in the center position among all these molecules in the pathways. RhoA is facilitated by numerous effector proteins. GPCR, via activation of cAMP and PKA, enhances the expression of RhoA. Integrins activate the RhoA directly by transducing the mechanical ECM force. TRP channels and Piezo 1/2 can sense the ECM force and lead to the release of Ca2+. Ca2+ influx stimulates RhoA or via PI3K/AKT/mTOR and mDia. Downstream of RhoA/ROCK lies the key regulators of cytoskeleton LIMK/cofilin. ROCK activates LIMK, which subsequently inhibits cofilin via phosphorylation. Cofilin facilitates actin filament severing and depolymerization; therefore, its inhibition results in elevated polymerized actin stability. LIMK also directly enhances actin polymerization and myosin contractility. This, in turn, initiates a paracrine signaling mechanism that causes increased production of ECM components in the tumor microenvironment. High expression of actin contractility and inhibition of the Hippo pathway activates YAP/TAZ function. YAP/TAZ accumulates in the nucleus and regulates gene transcription together with DNA‑binding transcription factors such as TEAD. ECM directly transduces the mechanical force to intermediate filaments and microtubules and assists in the formation of lamellipodia.

Possible Homo sapiens genes, matched automatically to the figure's text: PIEZO2, PIEZO1, RHOA, MTOR
